HRPII recognition by human brain endothelial cells and the intracellular pathway that leads to BBB leakage
Plasmodium falciparum Histidine-Rich Protein II Compromises Brain Endothelial Barriers and May Promote Cerebral Malaria Pathogenesis. Priya Pal, et al. mBio. 2016 May-Jun;7(3):e00617-16. PMC4959673, F6

Model for HRPII recognition by human brain endothelial cells and the intracellular pathway that leads to BBB leakage. () HRPII binds to an as-yet-unidentified receptor () and may be internalized (). Inflammasome adaptor proteins (likely ASC/CARD) associate with this endosome () and recruit procaspase-1 (Pro-casp-1), which is auto-catalytically activated (). Active caspase-1 can cleave pro-IL-1 into its mature form (). Mature IL-1β is secreted (), such that it can then bind to the IL-1 receptor, IL-1R (). Signaling through MyD88, IL-1R activates NFκB (), as does downstream signaling from the inflammasome (). NFκB mediates transcription of inflammatory genes (), resulting in a redistribution of tight junction and adherens junction proteins and a compromised blood-brain barrier (), as well as in an increase in levels of surface adhesion molecules ().

Candidate Homo sapiens genes, from OCR of the figure and alias matching: IL1B, MYD88, CASP1, ICAM1, VCAM1
